Ovarian cancer detection pathways in primary care
Cost-effectiveness of CA125- and age-informed risk-based triage for ovarian cancer detection in primary care. Runguo Wu, et al. Br J Cancer. 2025 Sep 17;133(10). PMC7618296, F1

Pathway 1 is the currently recommended CA125-USS sequential pathway in England (a). In the risk-based triage pathways (b), we used Ovatools risk <1%, 1–3% and ≥3% in Pathway 2, or their equivalent age-adjusted CA125 thresholds in Pathway 3, to indicate low, moderate and high risks, respectively, in base-case analysis. In pathways with concurrent CA125 and USS (c), the abnormal CA125 threshold is Ovatools risk ≥3% (Pathway 4), its equivalent age-adjusted CA125 threshold (Pathway 5), or CA125 ≥ 35 U/mL (Pathway 6). This model assumed a one-time testing pathway based on initial symptomatic presentation. False negative cases were assumed to re-enter the primary care pathway once and be diagnosed within 1 year. CA125, cancer antigen 125; OC, ovarian cancer; USS, pelvic/transvaginal ultrasound scan
